MNXR159950: O-antigen group O:42 polymerase yielding a long O antigen chain length (25 repeat units)

Reaction: Periplasmic O antigen group O:42 polysaccharide with a long chain length (25 repeat units) (MNXM1092340) + 24 undecaprenyl diphosphate (MNXM1364680) = 25 Periplasmic O antigen group O:42 repeat unit on undecaprenyl diphosphate carrier (MNXM1094369)
Not balanced or not checked.
Compounds:
- Periplasmic O antigen group O:42 polysaccharide with a long chain length (25 repeat units) (MNXM1092340; biggM:OA42__L)
- undecaprenyl diphosphate (MNXM1364680; chebi:53042), C55H92O7P2, charge 0, SMILES CC(C)=CCCC(C)=CCCC(C)=CCCC(C)=CCCC(C)=CCCC(C)=CCCC(C)=CCCC(C)=CCCC(C)=CCCC(C)=CCCC(C)=CCOP(=O)(O)OP(=O)(O)O
- Periplasmic O antigen group O:42 repeat unit on undecaprenyl diphosphate carrier (MNXM1094369; biggM:udcdpglcnac_a1_3_gal_a1_2_rmn_a1_2_rmn_b1_2_mannac)

The same reaction in each source database:
- BiGG OA42PL (O-antigen group O:42 polymerase yielding a long O antigen chain length (25 repeat units)): 24 Undecaprenyl diphosphate + Periplasmic O antigen group O:42 polysaccharide with a long chain length (25 repeat units) = 25 Periplasmic O antigen group O:42 repeat unit on undecaprenyl diphosphate carrier
